Pathway figure: A double security mechanism to regulate the cellular Ex level by Hippo signaling
Paper: SCFSlmb E3 ligase-mediated degradation of Expanded is inhibited by the Hippo pathway in Drosophila. Hongtao Zhang, et al. Cell Res. 2015 Jan;25(1):93-109. PMC4650594, F7
Text mining of the figure suggests these Drosophila melanogaster genes: Off, On, ds, ft, exp, wts, SkpA, Cul1, yki, sd, crb, cr-b, Diap1

Caption: A double security mechanism to regulate the cellular Ex level by Hippo signaling. The cellular abundance of Ex is regulated by the Hippo signaling at both transcriptional and post-translational level. Transcription of ex is activated by Yki. Previous studies,,,,, have shown that Ft maintains a proper level of both Ex and Wts through antagonizing the activity of D; Crb promotes the degradation of Ex via an undefined mechanism(s). In this figure, we propose, as described in our paper, that (A) when Hippo signaling is 'off', Crb and D may activate an unknown kinase(s) that is/are necessary for the phosphorylation of Ex, a prerequisite for SCFSlmb-mediated degradation. Alternatively, D may promote the degradation of Ex merely through its regulation of Wts. In the meantime, transcription of crb is upregulated, which may contribute further to the degradation of Ex. In case that the cellular Ex is not sufficient, Hippo signaling employs a negative feedback mechanism, via upregulating the transcription of ex by Yki, to compensate for the degraded Ex; (B) when Hippo signaling is 'on', Wts becomes associated to and phosphorylates Ex, which prevents Slmb from binding it to mediate the degradation. The degradation of Ex may be further attenuated by the downregulated crb transcription. In case that the cellular Ex becomes more than needed, Hippo signaling shuts down the transcription of ex via inactivating Yki. The paled symbols indicate inactive components or processes that are not in function. ECM: extra-cellular matrix.
